Enzyme: Prkar1a
Species: Mus musculus
Database: iPTMnet
Note: the organism is that of the substrates

Substrates (phosphorylation sites) (1):
- Vim (vimentin): S47 (RLIMS-P); PMID 2500966
